# 5-fluorouridine:phosphate alpha-D-ribosyltransferase
KEGG reaction R08229

[Equation]
5-FU + alpha-D-Ribose 1-phosphate <=> 5-Fluorouridine + Orthophosphate

[Compounds]
  Orthophosphate (C00009, H3PO4)
  alpha-D-Ribose 1-phosphate (C00620, C5H11O8P)
  5-FU (C07649, C4H3FN2O2)
  5-Fluorouridine (C16633, C9H11FN2O6)

[Substrate-product pairs]
  5-FU / 5-Fluorouridine (RC00063)

[Pathways]
  Drug metabolism - other enzymes (map00983)

[Enzymes]
  and (EC 2.4.2.3)

[Orthologs]
  uridine phosphorylase (udp, UPP, K00757): human UPP2, UPP1; E. coli udp
